# Probable RNA polymerase sigma factor FecI (fecI, b4293, UniProt P23484)

Organism: Escherichia coli K-12 MG1655
General function: iron ion homeostasis
Specific function: Sigma factors are initiation factors that promote the attachment of RNA polymerase to specific initiation sites and are then released. This sigma factor regulates the fec genes for iron dicitrate transport (Probable).

## Gene Ontology
Function: DNA binding; DNA-templated transcription, initiation; ion transport; iron ion homeostasis; sequence-specific DNA binding transcription factor activity; sigma factor activity